# The Multipore Transmembrane Ion Channel (MTM-IC) Family (TC 1.D.334)

Transporter Classification Database family. Class 1: Channels/Pores; subclass 1.D: Non-Ribosomally Synthesized Channels.

The Multipore Transmembrane Ion Channel (MTM-IC) Family The Multipore Transmembrane (MTM) Ion Channel structure is constructed of bundled multiple α-helices spanning the membrane which are connected by flexible domains (Muraoka 2018). One characteristic feature of MTM proteins is dynamic functions such as stimuli responses and conformational changes. Muraoka 2018 developed synthetic molecules forming an MTM structure in membranes. The MTM folded structure is developed using an amphiphilic molecular design with a multiblock strategy between rigid hydrophobic components and flexible hydrophilic units. Such synthetic amphiphiles not only form the MTM structure by folding but also self-assemble to construct supramolecular ion channels. An elaborated molecular design of the MTM structure with a ligand-binding pocket allows for ligand-gated regulation of ion transport. Light-triggered membrane deformation for vesicle budding is also demonstrated (Muraoka 2018).